Causal activity model. Organism: Mus musculus.

1. activity of Flacc1 [direct assay: PMID 33156557]
   occurs in: testis [PMID 33156557]

2. activity of Flacc1 [direct assay: PMID 33156557]
   occurs in: sperm [PMID 33156557]

3. activity of Flacc1 [direct assay: PMID 33156557]
   occurs in: sperm flagellum [PMID 33156557]

Gene products: Flacc1

Model: Flacc1 mouse PMID:33156557